Ubiquitin-conjugating enzyme E2 U (gene UBE2U, UniProt Q5VVX9, HMDBP09266, locus 1p31.3); also called Ubiquitin carrier protein U, Ubiquitin-protein ligase U

Organism: Homo sapiens
Type: enzyme
EC: 2.3.2.23
General function: Involved in acid-amino acid ligase activity
Specific function: Catalyzes the covalent attachment of ubiquitin to other proteins (By similarity).
Domains: UQ_con (PF00179)

Reactions
Adenosine triphosphate + ubiquitin + protein lysine = Adenosine monophosphate + Pyrophosphate + protein N-ubiquityllysine (experimental data)

Associated metabolites
Adenosine monophosphate; Pyrophosphate; Adenosine triphosphate; Phosphate

Pathways
protein ubiquitination; Ubiquitin mediated proteolysis (map04120)

Gene Ontology
Function: small conjugating protein ligase activity; acid-amino acid ligase activity; ligase activity, forming carbon-nitrogen bonds; ligase activity; catalytic activity
Molecular function: ATP binding; ubiquitin-protein ligase activity
Process: regulation of macromolecule metabolic process; metabolic process; regulation of metabolic process; macromolecule metabolic process; regulation of biological process; macromolecule modification; protein modification process; post-translational protein modification; biological regulation; regulation of protein metabolic process

References
PMID 15489334, PMID 16710414